Protein: SCAP (SREBF chaperone)
Species: Homo sapiens
Database: PhosphoSitePlus regulatory sites
Protein type: Membrane protein, integral; Membrane protein, multi-pass
UniProt: Q12770

Modified sites with a known effect (1):
- K305 ubiquitylation: YIYFSTRkIDMVKSK | function: activity, induced; protein conformation | process: transcription, induced | note: promotes loop 1?loop 7 interaction, cholesterol biosynthesis | PMID 32054686
